uroporphyrin III (Homo sapiens): relations recorded in Recon X
The pairs below are inferred automatically from reactions and complexes. Any citations are for those, not for the pair itself.

uroporphyrin III is produced from uroporphyrinogen III(8-) [PMID 11281297].
uroporphyrin III is used to produce uroporphyrinogen III(8-) [PMID 11281297].